MNXR177443: RXN-9189.c

Reaction: L-alpha-(methylidenecyclopropyl)glycine (MNXM732062) = 2-oxohexa-4,5-cyclopropyl-5-enoate (MNXM8075)
Not balanced or not checked.
Compounds:
- L-alpha-(methylidenecyclopropyl)glycine (MNXM732062; chebi:136301), C6H9NO2, charge 0, SMILES C=C1CC1[C@H](N)C(=O)O
- 2-oxohexa-4,5-cyclopropyl-5-enoate (MNXM8075; metacycM:CPD-9735), C6H5O3, charge -1, SMILES C=C1CC1C(=O)C(=O)[O-]
EC numbers: 2.6.1.-

The same reaction in each source database:
- ModelSEED rxn25432 (RXN-9189.c): 2-(2-methylidenecyclopropyl)-2-oxoacetate = alpha-(Methylenecyclopropyl)glycine
